Raf activation signaling (through Grb2 and Sos) ( B cell receptor signaling )

Organism: Homo sapiens
Source: INOH (Pathway Commons 12) IEV_0000602

References, PMID: 15541651, 12461567, 15220003

Steps in order:

(1) Binding
Reaction: Grb2 + Sos → Grb2:Sos {form 1}
Takes place in: extrinsic component of cytoplasmic side of plasma membrane
Where:
  Grb2: family of Homo sapiens GRB2; Caenorhabditis elegans sem-5; Drosophila melanogaster drk; Mus musculus Grb2; Xenopus laevis grb2.L
  Sos: family of Homo sapiens SOS1, SOS2; Caenorhabditis elegans sos-1; Drosophila melanogaster Sos
  Grb2:Sos {form 1} = complex of Grb2, Sos
References, PMID: 15541651, 12461567, 15220003
Followed by: step 2

(2) Gdp-gtp exchange
Reaction: Ras-GDP → Ras-GTP
Takes place in: plasma membrane
Regulated by: Sos [extrinsic component of cytoplasmic side of plasma membrane]
Where:
  Ras-GDP = complex of Ras, GDP
  Ras: family of Homo sapiens KRAS, HRAS, NRAS; Caenorhabditis elegans let-60; Drosophila melanogaster Ras85D
  Ras-GTP = complex of GTP, Ras
References, PMID: 15541651, 12461567, 15220003
Followed by: step 3

(3) Activation
Reaction: Raf → Raf_act
Takes place in: extrinsic component of cytoplasmic side of plasma membrane
Regulated by: Ras-GTP [plasma membrane]
Where:
  Raf: family of Homo sapiens RAF1, BRAF, ARAF; Caenorhabditis elegans lin-45; Drosophila melanogaster Raf
  Raf_act: family of Homo sapiens RAF1, BRAF, ARAF; Caenorhabditis elegans lin-45; Drosophila melanogaster Raf
References, PMID: 15541651, 15221855, 12461567, 15220003

Genes (9): ARAF, BRAF, GRB2, HRAS, KRAS, NRAS, RAF1, SOS1, SOS2
Drosophila melanogaster genes: Raf, Ras85D, Sos, drk
Mus musculus genes: Grb2
Caenorhabditis elegans genes: let-60, lin-45, sem-5, sos-1
Xenopus laevis genes: grb2.L